Organism: Prochlorococcus marinus (strain MIT 9211)

Member: Glucose-6-phosphate isomerase, gene pgi (P9211_08741), UniProt A9BAE3, EC 5.3.1.9
  alpha-D-glucose 6-phosphate = beta-D-fructose 6-phosphate [RHEA:11816]
  Location: Cytoplasm
  Function: Catalyzes the reversible isomerization of glucose-6-phosphate to fructose-6-phosphate.
  Evidence for the pathway: by sequence model
Member: Triosephosphate isomerase, gene tpiA (P9211_09381), UniProt A9BAK7, EC 5.3.1.1
  D-glyceraldehyde 3-phosphate = dihydroxyacetone phosphate [RHEA:18585]
  Location: Cytoplasm
  Evidence for the pathway: by sequence model

Pathway: gluconeogenesis (carbohydrate biosynthesis) in Prochlorococcus marinus (strain MIT 9211).
